MNXR180890: Alpha-1,2-mannosyltransferase (doldpglcnacglcnacman(man)manman)

Reaction: GDP + PP-Dol(-a1)GlcNAc(4-b1)GlcNAc(4-b1)Man[(6-a1)Man](3-a1)Man(2-a1)Man = GDP-alpha-D-mannose + PP-Dol(-a1)GlcNAc(4-b1)GlcNAc(4-b1)Man[(6-a1)Man](3-a1)Man
Not balanced or not checked.
Compounds:
- GDP (MNXM1103285; chebi:58189), C10H12N5O11P2, charge -3, SMILES NC1=NC2=C(N=CN2[C@@H]2O[C@H](COP(=O)([O-])OP(=O)([O-])[O-])[C@@H](O)[C@H]2O)C(=O)N1
- PP-Dol(-a1)GlcNAc(4-b1)GlcNAc(4-b1)Man[(6-a1)Man](3-a1)Man(2-a1)Man (MNXM148455; biggM:doldpglcnacglcnacman_man_manman)
- GDP-alpha-D-mannose (MNXM1104188; chebi:57527), C16H23N5O16P2, charge -2, SMILES NC1=NC2=C(N=CN2[C@@H]2O[C@H](COP(=O)([O-])OP(=O)([O-])O[C@H]3O[C@H](CO)[C@@H](O)[C@H](O)[C@@H]3O)[C@@H](O)[C@H]2O)C(=O)N1
- PP-Dol(-a1)GlcNAc(4-b1)GlcNAc(4-b1)Man[(6-a1)Man](3-a1)Man (MNXM148454; biggM:doldpglcnacglcnacman_man_man)

The same reaction in each source database:
- BiGG G12MT1 (Alpha-1,2-mannosyltransferase (doldpglcnacglcnacman(man)manman)): GDP C10H12N5O11P2 + H+ + PP-Dol(-a1)GlcNAc(4-b1)GlcNAc(4-b1)Man[(6-a1)Man](3-a1)Man(2-a1)Man = GDP-D-mannose + PP-Dol(-a1)GlcNAc(4-b1)GlcNAc(4-b1)Man[(6-a1)Man](3-a1)Man
- ModelSEED rxn35293 (alpha-1,2-mannosyltransferase (doldpglcnacglcnacman(man)manman); R_G12MT1): GDP-mannose + PP-Dol(-a1)GlcNAc(4-b1)GlcNAc(4-b1)Man[(6-a1)Man](3-a1)Man = GDP + H+ + PP-Dol(-a1)GlcNAc(4-b1)GlcNAc(4-b1)Man[(6-a1)Man](3-a1)Man(2-a1)Man
